Possible Homo sapiens genes, matched automatically to the figure's text: CRK, GRB2, GRP, UNK, BAD, ATR, FRK, MYC, BAX, MAX, MIR1271, CAT, LEF1, RBL1, SUFU, MIR4298, MIR665, WNT1

Caption: Canonical pathway of molecular mechanisms of cancer from IPA showing dysregulated mRNA targets along with their potential differentially expressed miRNA regulators found in Lebanese samples. Red denotes increased expression and green decreased expression. Note: CCND1 is upregulated while CCND2 is downregulated but both are represented as Cyclin D.
Paper: microRNA Expression in Ethnic Specific Early Stage Breast Cancer: an Integration and Comparative Analysis. Farah J. Nassar, et al. Sci Rep. 2017;7:16829. PMC5715135, F7
Pathway figure: Canonical pathway of molecular mechanisms of cancer from IPA showing dysregulated mRNA targets along with their potential differentially expressed miRNA regulators found in Lebanese samples
